Ortholog: phosphatidylinositol-3,4,5-trisphosphate 5-phosphatase 2
KEGG ortholog K15909
Symbol: SHIP2, INPPL1
EC: 3.1.3.86

## Reactions catalysed
Phosphatidylinositol-3,4,5-trisphosphate + H2O <=> 1-Phosphatidyl-1D-myo-inositol 3,4-bisphosphate + Orthophosphate (R09827)

## Pathways
Inositol phosphate metabolism (map00562)
Metabolic pathways (map01100)
Phosphatidylinositol signaling system (map04070)
B cell receptor signaling pathway (map04662)
Fc gamma R-mediated phagocytosis (map04666)
Insulin signaling pathway (map04910)

## Diseases
Opsismodysplasia (H01828)

## Functional classification
KEGG Orthology (KO) > Brite Hierarchies > Protein families: genetic information processing > Membrane trafficking
Enzymes > 3. Hydrolases > 3.1  Acting on ester bonds > 3.1.3  Phosphoric-monoester hydrolases > 3.1.3.86  phosphatidylinositol-3,4,5-trisphosphate 5-phosphatase
Membrane trafficking > Endocytosis > Clathrin-mediated endocytosis > Inositol 5-phosphatases

## Genes in model organisms
Homo sapiens (human): INPPL1
Mus musculus (house mouse): Inppl1
Rattus norvegicus (rat): Inppl1
Danio rerio (zebrafish): inppl1a, inppl1b

## Cross-references
GO: 0034485

## References
Habib T et al. Growth factors and insulin stimulate tyrosine phosphorylation of the 51C/SHIP2 protein. J Biol Chem 273:18605-9 (1998) PMID:9660833
